NAD biosynthesis II from tryptophan
Organism: Bos taurus. WikiPathways WP3228.
This pathway was inferred from Homo sapiens pathway WP2485 with a 100.0% conversion rate.
Classified as: nicotinamide adenine dinucleotide biosynthetic pathway

As a general rule, most prokaryotes utilize the aspartate de novo pathway, in which the nicotinate moiety of NAD is synthesized from aspartate (see NAD biosynthesis I (from aspartate)). In eukaryotes, the de novo pathway starts with tryptophan (this pathway).

The role of tryptophan as a precursor in eukaryotic NAD biosynthesis was first suggested by nutritional studies in which humans stricken with pellagra, a nicotinamide (niacine) deficiency disease, recovered after the addition of tryptophan or niacin to their diets [Krehl45]. Other studies established tryptophan as a precursor of NAD in many animal and plant systems [Foster80a]. This pathway is closely related to the catabolic pathway of tryptophan (tryptophan degradation I (via anthranilate)), suggesting an evolutionary link between the two.

Though rare, the synthesis of NAD from tryptophan in prokaryotes has been observed in several organisms. Wilson and Henderson reported that Xanthomonas arboricola pv. pruni requires niacin for growth and can use tryptophan or 3-hydroxyanthranilic acid as a substitute [Wilson63]. Some members of the Actinomycete group were also reported to utilize tryptophan for NAD biosynthesis [Lingens64].

Recent studies based on comparative genome analysis have identified the five genes involved in the "eukaryotic" pathway in several bacterial strains, confirming that some bacteria may indeed utilize this pathway rather than the aspartate pathway [Kurnasov03].

In yeast, the de novo pathway consists of six enzymatic steps (catalyzed by the products of the BNA genes) and one non-enzymatic reaction. After the last enzymatic reaction (catalyzed by Bna6p), the de novo pathway converges with the salvage pathway [Panozzo02].

In plants:

In plants current evidence strongly supports the NAD biosynthetic route from L-aspartate (NAD biosynthesis I (from aspartate)). However, the finding of gene homologs encoding enzymes of the early steps in the kynurenine pathway (this pathway) in the genome sequence of rice (Oryza sativa) does not rule out this pathway in monocotyledones and remains to be further investigated [Katoh06] [Katoh04].

http://biocyc.org/META/new-image?type=PATHWAY&object=NADSYN-PWY&detail-level=3&ENZORG=TAX-9606

How the pathway is wired (the order is not curated; it follows the arrows of the diagram):
1. L-Tryptophan + (Oxygen, Hydrogen Ion) -> N'-Formylkynurenine (catalysed by TDO2)
2. N'-Formylkynurenine + Water -> L-Kynurenine + (Formic acid, Hydrogen Ion) (catalysed by AFMID)
3. L-Kynurenine + (NADPH, Oxygen, Hydrogen Ion) -> L-3-Hydroxykynurenine + (Water, NADP) (catalysed by KMO)
4. L-3-Hydroxykynurenine + Water -> 3-Hydroxyanthranilic acid + (L-Alanine, Hydrogen Ion)
5. 3-Hydroxyanthranilic acid + Oxygen -> 2-Amino-3-carboxymuconic acid semialdehyde (catalysed by HAAO)
6. 2-Amino-3-carboxymuconic acid semialdehyde -> Quinolinic acid + (Water, Hydrogen Ion)
7. Quinolinic acid + (Phosphoribosyl pyrophosphate, Hydrogen Ion) -> Nicotinic acid mononucleotide + (pyrophosphate, Carbon dioxide) (catalysed by QPRT)
8. Nicotinic acid mononucleotide + (Hydrogen Ion, Adenosine triphosphate) -> Nicotinic acid adenine dinucleotide + Pyrophosphate (catalysed by NMNAT1)
9. Nicotinic acid adenine dinucleotide + (Adenosine triphosphate, L-Glutamine, Water) -> NAD + (L-Glutamic acid, Pyrophosphate, Adenosine monophosphate, Hydrogen Ion)

Members (8): QPRT, KYNU, AFMID, HAAO, KMO, NADSYN1, TDO2, NMNAT1

Compounds: N'-Formylkynurenine, Adenosine triphosphate, Formic acid, Oxygen, Hydrogen Ion, L-Alanine, Nicotinic acid adenine dinucleotide, 2-Amino-3-carboxymuconic acid semialdehyde, pyrophosphate, L-Glutamine, Water, Pyrophosphate, NADPH, Phosphoribosyl pyrophosphate, NADP, L-Kynurenine, 3-Hydroxyanthranilic acid, NAD, Carbon dioxide, L-Tryptophan, Quinolinic acid, L-Glutamic acid, Adenosine monophosphate, Nicotinic acid mononucleotide, L-3-Hydroxykynurenine

Diagram labels: spontaneous